Complex: CLDN1-MMP14 complex
Species: Homo sapiens
Database: CORUM
Description: Claudin-5 was identified to promote the activation of pro-MMP-2 mediated by MT1-MMP in 293T cells.
Synonyms: MT1-MMP-claudin-1 complex
Functions: cell-cell junction organization; positive regulation of metallopeptidase activity
Cell line: 293T cells
Purification: anti bait coimmunoprecipitation
Reference: PMID 11382769

Subunits (2):
- CLDN1 (claudin 1): Claudin-1
- MMP14 (matrix metallopeptidase 14): Matrix metalloproteinase-14
